Organism: Saccharomyces cerevisiae S288C
Source: Saccharomyces Genome Database

Activated targets (4):
- BAP2 (YBR068C), branched-chain amino acid permease BAP2: negative regulation of TORC1 signaling
- TAT1 (YBR069C), amino acid transporter TAT1: negative regulation of TORC1 signaling
- XRN1 (YGL173C), chromatin-binding exonuclease XRN1: negative regulation of TORC1 signaling
- SCH9 (YHR205W), serine/threonine protein kinase SCH9: Western blot, cellular response to nitrogen compound

Repressed targets (2):
- VPS27 (YNR006W), ESCRT-0 subunit protein VPS27: Western blot, cellular response to nitrogen compound
- ATG13 (YPR185W), serine/threonine protein kinase regulatory subunit ATG13: Western blot, cellular response to nitrogen compound

Regulator: TOR1
Regulator gene: YJR066W, phosphatidylinositol kinase-related protein kinase TOR1
